MYO10: pathway-derived functional interactions
Reactome functional interaction network. Organism: Homo sapiens.

- MYO10 acts on [catalysis, same complex, shared input] ACTR2, ACTR3, ARPC1A, ARPC1B, ARPC2, ARPC3, ARPC4, ARPC5.
- MYO10 is acted on by [expression control] STAT1.
- MYO10 is functionally linked, without direction, to [same complex, shared input] DCC, NEO1, NTN1.